The GAAC pathway
Nutrient sensing and signaling in the yeast Saccharomyces cerevisiae. Michaela Conrad, et al. FEMS Microbiol Rev. 2014 Mar;38(2):254-299. PMC4238866, Figure 5

The GAAC pathway. (a) In the presence of amino acids, eukaryotic translation initiation factor, eIF2, is mainly in the GTP-bound state as a result of stimulation by its GEF, eIF2B. GTP-bound eIF2 forms a TC with initiator Met-tRNA. TC along with the 40S ribosomal unit scans mRNA and recruits the 60S ribosomal unit to form the functional ribosome. The latter starts translating mRNA into protein once it encounters the start codon. This is also true for the GCN4 mRNA, but the ORF is preceded by multiple μORFs, which largely prevent the ribosomes from reaching the GCN4 ORF. Hence, under these conditions, production of the Gcn4 transcription factor is very limited. (b) Under amino acid starvation, the levels of uncharged tRNA increase, which activates the Gcn2 protein kinase. This enhances the level of phosphorylated eIF2, which as a result binds too tightly to eIF2B, preventing the stimulation of the exchange of GDP for GTP on eIF2. Hence, eIF2 is largely in the GDP-bound state and the level of TC drops, which causes a strong reduction in the level of general protein synthesis. However, paradoxically, the μORFs in front of the GCN4 ORF are now largely read through by the ribosomes because of the lack of TC to initiate translation. As a result, the ribosomes are now able to reach the main GCN4 ORF, causing its translation into Gcn4 protein. The enhanced level of the Gcn4 transcription factor stimulates the expression of genes involved in amino acid biosynthesis, resulting in a strong increase in the endogenous synthesis of amino acids when amino acids are absent in the medium.

Text mining of the figure suggests these Homo sapiens genes: EIF2AK4, GON4L, ELF2
